Folate polyglutamylation II

Organism: Oryza sativa
Source: Plant Reactome R-OSA-1119484; GO: tetrahydrofolylpolyglutamate biosynthetic process (GO:0046901)

folate polyglutamylation II
Developed by Gramene.org

Part of: Cofactor biosyntheses

Steps in order:

(1) Folatepolyglutamate(n)
Inputs: a folylpolyglutamate(n+1)
Outputs: L-Glu + a folylpolyglutamate(n)
Location: cytosol
Enzyme or catalyst: gamma-glutamyl hydrolase precursor (LOC_OS05G44130.1) (Os05g0517500), gamma-glutamyl-peptidase activity (EC 3.4.19.9)
A folylpolyglutamate (n+1) is converted into a folylpolyglutamate (n) by enzymatic activity of Gamma-glutamyl hydrolase.
Where:
  L-Glu = L-glutamate(1-)
Leads to: step 2

(2) a folylpolyglutamate(n)+L-glutamate+ATP->a folylpolyglutamate(n+1)+phosphate+ADP
Inputs: a folylpolyglutamate(n) + L-Glu + ATP
Outputs: a folylpolyglutamate(n+1) + Pi + ADP
Location: cytosol
Enzyme or catalyst: Tetrahydrofolate synthase., tetrahydrofolylpolyglutamate synthase activity (EC 6.3.2.17)
A folylpolyglutamate (n) is converted into a folylpolyglutamate (n+1) by enzymatic activity of Tetrahydrofolate synthase.
Where:
  Tetrahydrofolate synthase. = any of folylpolyglutamate synthetase (LOC_OS10G35940.1) (Os10g0503200), Mur ligase family protein (LOC_OS12G42870.1), folylpolyglutamate synthase (LOC_OS03G02030.1) (Os03g0111100)
Leads to: step 1

Genes (4): LOC_OS12G42870, Os03g0111100, Os05g0517500, Os10g0503200